Possible Homo sapiens genes, matched automatically to the figure's text: GNAT3, PLCG2, TRIM25, TRPM5, ITPR3, ALOX5, IL17RB, PTGS1, IL25

Caption: Model depicting the role for microvillous cells involvement in the olfactory epithelium innate immune response to viral infection. 1) Secreted or cell surface glycoproteins constitute a first barrier preventing virus entry. 2) When reaching MVC_eGFP, viruses can encounter three types of membrane proteins: adhesion molecules that trigger intracellular signaling upon viral recognition (black rectangle), transmembrane proteins that block virus entry (black circle), viral receptors allowing virus entry (grey circle). 3) MVC_eGFP express numerous transcriptional factors involved in the inhibition of viral replication. 4) Cytosolic viral RNA sensing induces the production of type I interferons. 5) A possible signaling pathway leading to intracellular calcium increase, TRPM5 activation and Na+-mediated vesicle release. Acetylcholine can activate neighboring sustentacular cells and underlying trigeminal fibers. 6) Eicosanoids synthesis, along with IL-25 production, can recruit and activate group 2 innate lymphoid cells, which are key controllers of type 2 inflammation. 7) GPR126 activation results in NFkB activation and TNFα production. TNFα can directly activate macrophages. TNFα also induces a change in the function of horizontal basal cells, switching their phenotype from neuroregeneration to immune defense. 8) Interferons and cytokines can in turn activate antiviral immune response in neighboring MVC_eGFP
Paper: Transcriptional profiling reveals potential involvement of microvillous TRPM5-expressing cells in viral infection of the olfactory epithelium. B. Dnate’ Baxter, et al. BMC Genomics. 2021;22:224. PMC8007386, Fig. 6
Pathway figure: Model depicting the role for microvillous cells involvement in the olfactory epithelium innate immune response to viral infection
